One subsystem of Published model iAN840m, a genome-scale metabolic model of an organism that the file does not name: 7 reactions and 8 genes.
The model file names no subsystems; reactions are grouped by the subsystem or pathway that their identifiers have in BiGG, VMH, KEGG or MetaCyc, so a group may be only a fragment of its pathway.

- L Alanine <-> D Alanine in the cytosol. alanine_racemase (EC 5.1.1.1), encoded by alr.
- D Alanine + Flavin adenine dinucleotide oxidized + H2O_H2O -> Flavin adenine dinucleotide reduced + Ammonium_H4N + Pyruvate_C3H3O3 in the cytosol. D Amino acid dehydrogenase (EC 1.4.99.1), encoded by dadA1.
- L Aspartate + ATP_C10H12N5O13P3 + Ammonium_H4N -> AMP_C10H12N5O7P + L Asparagine + H_H + Diphosphate_HO7P2 in the cytosol. asparagine_synthetase (EC 6.3.1.1, 6.3.5.4), encoded by asnA.
- L Asparagine + H2O_H2O -> L Aspartate + Ammonium_H4N in the cytosol. L_asparaginase (EC 3.5.1.1, 3.5.1.38, 3.5.5.4), encoded by ansA or ansB.
- L Aspartate + ATP_C10H12N5O13P3 + L Glutamine + H2O_H2O -> AMP_C10H12N5O7P + L Asparagine + L Glutamate + H_H + Diphosphate_HO7P2 in the cytosol. asparagine synthase (glutamine hydrolysing) (EC 6.3.5.4), encoded by asnB.
- 2 Oxoglutarate + L Aspartate <-> L Glutamate + Oxaloacetate_C4H2O5 in the cytosol. aspartate_transaminase (EC 2.6.1.1), encoded by aspC.
- L Aspartate -> Fumarate_C4H2O4 + Ammonium_H4N in the cytosol. L_aspartase (EC 4.3.1.1), encoded by aspA. Closed in the default model.

Subsystem: Alanine and Aspartate Metabolism